MNXR182853: Ubiquinone-9 Transport

Reaction: ubiquinol-9 (MNXM1094084) [side 1] = ubiquinol-9 (MNXM1094084) [side 2]
Mass and charge balanced. Transport between compartments.
Compounds:
- ubiquinol-9 (MNXM1094084; chebi:84424), C54H84O4, charge 0, SMILES COC1=C(O)C(C)=C(C/C=C(\C)CC/C=C(\C)CC/C=C(\C)CC/C=C(\C)CC/C=C(\C)CC/C=C(\C)CC/C=C(\C)CC/C=C(\C)CCC=C(C)C)C(O)=C1OC

The same reaction in each source database:
- ModelSEED rxn39254 (Ubiquinone-9 Transport; UbiQ-9 Trns): ubiquinol(9) [inside] = ubiquinol(9) [outside]
